Organism: Arabidopsis thaliana
Source: AraCyc PMN 17

Reaction steps:
1. coniferyl alcohol + acetyl-CoA => coniferyl acetate + coenzyme A (EC 2.3.1.224)
   no enzyme is linked to this step in the database
2. coniferyl acetate + NADPH => isoeugenol + acetate + NADP+ (EC 1.1.1.319)
   no enzyme is linked to this step in the database
3. coniferyl acetate + NADPH => eugenol + acetate + NADP+ (EC 1.1.1.318)
   no enzyme is linked to this step in the database
   follows step 1

Genes (10): AT1G31490, AT1G32910, AT1G78990, AT5G16410, AT4G39230, AT1G75280, AT1G19540, AT1G75300, AT1G75290, petD

This is the pathway eugenol and isoeugenol biosynthesis

Identifier: PWY-5859
Pathway class: Cinnamate Biosynthesis
References: PMID 17912370, 18215676, 18208524, 17241449

Summary:
Supporting evidence for this pathway in Arabidopsis thaliana col: Enzyme(s) that catalyzes one or more of the key reactions in this pathway were predicted in Arabidopsis thaliana col. Summary from MetaCyc: Eugenol and isoeugenol are scent volatiles of the phenylpropene type emitted by plants as attractants and in defense response. The phenylpropenes have a phenyl ring with a propenyl side chain derived from coumaryl, coniferyl and sinapyl alcohol, which are precursors of the phenylpropanoid biosynthesis [PMID 17912370]. Eugenol has been in the forefront of the spice trade since ancient times, the food-preserving and analgesic properties of eugenol-rich clove has led to discoveries of new nations and trade routes. The characteristic scent of basil (Ocimum basilicum) plant is due to the volatile eugenol, produced by the enzyme eugenol synthase [PMID 17912370]. The antimicrobial properties of neutrophils are shown to be inhibited by eugenol [PMID 18215676]. Different plants emit them in combinations of varying amounts which imparts the distinctive aromas of flowers, in Clarkia breweri the flowers emit an equal mixture of eugenol and isoeugenol giving them strong scents [PMID 18208524] and in Petunia x hybrida the flowers emit more isoeugenol and smaller amounts of eugenol that imparts an odor similar to freshly cut herbs. The emission of these scent volatiles follows an diurnal rhythm in Petunia x hybrida reaching its maximal emission output around midnight [PMID 17241449].
